Reaction: H(+) [side 1] + (Z)-icos-13-enoic acid [side 2] + ADP [side 1] + phosphate [side 1] = (Z)-icos-13-enoic acid [side 1] + ATP [side 1] + H2O [side 1]
Mass and charge balanced. Transport between compartments.
Compounds:
- H(+) (MNXM1; mnx:PROTON), H, charge 1, SMILES [H+]
- (Z)-icos-13-enoic acid (MNXM24465; chebi:134479), C20H38O2, charge 0, SMILES CCCCCC/C=C\CCCCCCCCCCCC(=O)O
- ADP (MNXM40333; chebi:456216), C10H12N5O10P2, charge -3, SMILES NC1=NC=NC2=C1N=CN2[C@@H]1O[C@H](COP(=O)([O-])OP(=O)([O-])[O-])[C@@H](O)[C@H]1O
- phosphate (MNXM9; chebi:43474), HO4P, charge -2, SMILES [H]OP(=O)([O-])[O-]
- ATP (MNXM3; chebi:30616), C10H12N5O13P3, charge -4, SMILES NC1=NC=NC2=C1N=CN2[C@@H]1O[C@H](COP(=O)([O-])OP(=O)([O-])OP(=O)([O-])[O-])[C@@H](O)[C@H]1O
- H2O (WATER; mnx:WATER), H2O, charge 0, SMILES [H]O[H]

The same reaction in each source database:
- BiGG: ADP C10H12N5O10P2 [cytosol] + H+ [cytosol] + Phosphate [cytosol] + 13Z-Eicosenoic Acid [extracellular] = ATP C10H12N5O13P3 [cytosol] + H2O H2O [cytosol] + 13Z-Eicosenoic Acid [cytosol]
- VMH: Water [cytosol] + ATP [cytosol] + Paullinic acid [cytosol] => h [cytosol] + ADP [cytosol] + hydrogenphosphate [cytosol] + Paullinic acid [extracellular]

Names: HMR 0291

Source identifiers: BiGG HMR_0291, VMH HMR_0291
MetaNetX MNXR158295
